Machado-Joseph disease
KEGG disease H01478
Also called: Spinocerebellar ataxia 3
Category: Neurodegenerative disease

Machado-Joseph disease (MJD), also known as spinocerebellar ataxia type 3 (SCA3), is one of the most common hereditary ataxias and is distributed worldwide. MJD is an autosomal dominant neurodegenerative disorder, involving predominantly the cerebellar, pyramidal, extrapyramidal, motor neuron and oculomotor systems. Minor, but more specific, features such as external progressive ophthalmoplegia (EPO), dystonia, intention fasciculation-like movements of facial and lingual muscles, as well as bulging eyes, may also be of major importance for the clinical diagnosis of MJD. The mean age at onset is around 40 years. MJD is associated with CAG repeat expansions in the ATXN3 gene. CAG repeat varies in size among affected persons. There is no effective treatment of ataxia. Case series and small controlled trials of several medications including antianxiolytics, antidepressants, and antiepileptics have shown limited efficacy.

Genes
* ATXN3 (CAG repeat expansion) (ataxin 3)

Pathways
* Protein processing in endoplasmic reticulum (hsa04141)

Parent group
* Spinocerebellar ataxia (SCA)
* Spinocerebellar degeneration

Classification
* Human diseases in ICD-11 classification > 08 Diseases of the nervous system > Movement disorders > 8A03  Ataxic disorders

Comment
* See also H00063 Spinocerebellar ataxia (SCA)

Cross-references
* ICD-11: 8A03.16
* MeSH: D017827
* OMIM: 109150

References
* Bettencourt C and Lima M. Machado-Joseph Disease: from first descriptions to new perspectives. Orphanet J Rare Dis 6:35 (2011) doi:10.1186/1750-1172-6-35
* Paulson H. Machado-Joseph disease/spinocerebellar ataxia type 3. Handb Clin Neurol 103:437-49 (2012) doi:10.1016/B978-0-444-51892-7.00027-9
* Sakai T. Effects of tetrahydrobiopterin on ataxia in Machado-Joseph disease may be based upon the theory of 'cerebellar long-term depression'. Med Hypotheses 57:180-2 (2001) doi:10.1054/mehy.2001.1293
* Liu CS et al. Clinical and molecular events in patients with Machado-Joseph disease under lamotrigine therapy. Acta Neurol Scand 111:385-90 (2005) doi:10.1111/j.1600-0404.2005.00405.x
* Zesiewicz TA and Sullivan KL. Treatment of ataxia and imbalance with varenicline (chantix): report of 2 patients with spinocerebellar ataxia (types 3 and 14). Clin Neuropharmacol 31:363-5 (2008) doi:10.1097/WNF.0b013e31818736a9
